Androstenols
organism not stated, Comparative Toxicogenomics Database, MeSH D000737

Androstenols affects the localization of protein:
- ESR1 (PMID 19723634)

Interactions in context:
- Androstenols inhibits the reaction [1,4-bis(2-(3,5-dichloropyridyloxy))benzene results in increased expression of CYP2B6 mRNA] (PMID 21424122)
- Androstenols inhibits the reaction [NR1I3 protein results in increased expression of CYP2B6 mRNA] (PMID 21424122)
- Androstenols inhibits the reaction [NR1I3 protein binds to NCOA2 protein] (PMID 17962186)
- Androstenols binds to and results in decreased activity of NR1I3 protein (PMID 12049174)
